EC 3.5.1.88: peptide deformylase (BRENDA) (part 7 of 12)
Reaction: formyl-L-methionyl peptide + H2O = formate + methionyl peptide

Axten, J.M.; Medina, J.R.; Blackledge, C.W.; Duquenne, C.; Grant, S.W.; Bobko, M.A.; Peng, T.; Miller, W.H.; Pinckney, T.; Gallagher, T.F.; Kulkarni, S.; Lewandowski, T.; Van Aller, G.S.; Zonis, R.; Ward, P.; Campobasso, N. Acylprolinamides: A new class of peptide deformylase inhibitors with in vivo antibacterial activity (2012), Bioorg. Med. Chem. Lett., 22, 4028-4032.
Organisms: Haemophilus influenzae, Staphylococcus aureus, Streptococcus pneumoniae
Inhibitors (-): GSK1322322 [Haemophilus influenzae, Staphylococcus aureus, Streptococcus pneumoniae]; LBM-415 [Haemophilus influenzae, Staphylococcus aureus, Streptococcus pneumoniae]; N-(5-fluoro-1-oxidopyridin-2-yl)-1-[(2R)-2-[[formyl(hydroxy)amino]methyl]hexanoyl]-L-prolinamide [Staphylococcus aureus]; N-(benzylcarbamoyl)-1-[(2R)-3-cyclopentyl-2-[[formyl(hydroxy)amino]methyl]propanoyl]-L-prolinamide [Haemophilus influenzae, Staphylococcus aureus, Streptococcus pneumoniae]; N-(cyclobutylcarbamoyl)-1-[(2R)-3-cyclopentyl-2-[[formyl(hydroxy)amino]methyl]propanoyl]-L-prolinamide [Haemophilus influenzae, Staphylococcus aureus, Streptococcus pneumoniae]; N-(cyclobutylcarbonyl)-1-[(2R)-3-cyclopentyl-2-[[formyl(hydroxy)amino]methyl]propanoyl]-L-prolinamide [Haemophilus influenzae, Staphylococcus aureus, Streptococcus pneumoniae]; N-(cyclohexylcarbamoyl)-1-[(2R)-3-cyclopentyl-2-[[formyl(hydroxy)amino]methyl]propanoyl]-L-prolinamide [Haemophilus influenzae, Staphylococcus aureus, Streptococcus pneumoniae]; N-(cyclohexylcarbonyl)-1-[(2R)-3-cyclopentyl-2-[[formyl(hydroxy)amino]methyl]propanoyl]-L-prolinamide [Haemophilus influenzae, Staphylococcus aureus, Streptococcus pneumoniae]; N-(cyclopentylcarbamoyl)-1-[(2R)-3-cyclopentyl-2-[[formyl(hydroxy)amino]methyl]propanoyl]-L-prolinamide [Haemophilus influenzae, Staphylococcus aureus, Streptococcus pneumoniae]; N-(cyclopentylcarbonyl)-1-[(2R)-3-cyclopentyl-2-[[formyl(hydroxy)amino]methyl]propanoyl]-L-prolinamide [Haemophilus influenzae, Staphylococcus aureus, Streptococcus pneumoniae]; N-(tert-butoxycarbonyl)-1-[(2R)-3-cyclopentyl-2-[[formyl(hydroxy)amino]methyl]propanoyl]-L-prolinamide [Haemophilus influenzae, Staphylococcus aureus, Streptococcus pneumoniae]; N-(tert-butylcarbamoyl)-1-[(2R)-3-cyclopentyl-2-[[formyl(hydroxy)amino]methyl]propanoyl]-L-prolinamide [Haemophilus influenzae, Staphylococcus aureus, Streptococcus pneumoniae]; N-acetyl-1-[(2R)-3-cyclopentyl-2-[[formyl(hydroxy)amino]methyl]propanoyl]-L-prolinamide [Haemophilus influenzae, Staphylococcus aureus, Streptococcus pneumoniae]; N-benzoyl-1-[(2R)-3-cyclopentyl-2-[[formyl(hydroxy)amino]methyl]propanoyl]-L-prolinamide [Haemophilus influenzae, Staphylococcus aureus, Streptococcus pneumoniae]; N-carbamoyl-1-[(2R)-3-cyclopentyl-2-[[formyl(hydroxy)amino]methyl]propanoyl]-L-prolinamide [Haemophilus influenzae, Staphylococcus aureus, Streptococcus pneumoniae]; N-[(2-aminoethyl)carbamoyl]-1-[(2R)-3-cyclopentyl-2-[[formyl(hydroxy)amino]methyl]propanoyl]-L-prolinamide [Haemophilus influenzae, Staphylococcus aureus, Streptococcus pneumoniae]; N-[(2R)-2-(cyclopentylmethyl)-3-(2-[5-fluoro-6-[(9aS)-hexahydropyrazino[2,1-c][1,4]oxazin-8(1H)-yl]-2-methylpyrimidin-4-yl]hydrazinyl)-3-oxopropyl]-N-hydroxyformamide [Staphylococcus aureus]; N-[(3-amino-3-oxopropyl)carbamoyl]-1-[(2R)-3-cyclopentyl-2-[[formyl(hydroxy)amino]methyl]propanoyl]-L-prolinamide [Haemophilus influenzae, Staphylococcus aureus, Streptococcus pneumoniae]; N-[(cyclobutyloxy)carbonyl]-1-[(2R)-3-cyclopentyl-2-[[formyl(hydroxy)amino]methyl]propanoyl]-L-prolinamide [Haemophilus influenzae, Staphylococcus aureus, Streptococcus pneumoniae]; N-[(cyclohexyloxy)carbonyl]-1-[(2R)-3-cyclopentyl-2-[[formyl(hydroxy)amino]methyl]propanoyl]-L-prolinamide [Haemophilus influenzae, Staphylococcus aureus, Streptococcus pneumoniae]; piperidin-4-yl [1-[(2R)-3-cyclopentyl-2-[[formyl(hydroxy)amino]methyl]propanoyl]-L-prolyl]carbamate [Haemophilus influenzae, Staphylococcus aureus, Streptococcus pneumoniae]; propan-2-amine [Haemophilus influenzae, Staphylococcus aureus, Streptococcus pneumoniae]
IC50: 0.0000001 mM for N-(cyclopentylcarbamoyl)-1-[(2R)-3-cyclopentyl-2-[[formyl(hydroxy)amino]methyl]propanoyl]-L-prolinamide (in 50 mM potassium phosphate (pH 7.6), at 25°C) [Streptococcus pneumoniae]; 0.00000012 mM for 2-phenylethanamine (in 50 mM potassium phosphate (pH 7.6), at 25°C) [Streptococcus pneumoniae]; 0.00000015 mM for 1-[(2R)-3-cyclopentyl-2-[[formyl(hydroxy)amino]methyl]propanoyl]-N-[[2-(1H-imidazol-4-yl)ethyl]carbamoyl]-L-prolinamide (in 50 mM potassium phosphate (pH 7.6), at 25°C) [Streptococcus pneumoniae]; 0.00000019 mM for N-(benzylcarbamoyl)-1-[(2R)-3-cyclopentyl-2-[[formyl(hydroxy)amino]methyl]propanoyl]-L-prolinamide (in 50 mM potassium phosphate (pH 7.6), at 25°C) [Streptococcus pneumoniae]; 0.00000019 mM for 1-[(2R)-3-cyclopentyl-2-[[formyl(hydroxy)amino]methyl]propanoyl]-N-[(3-phenylpropyl)carbamoyl]-L-prolinamide (in 50 mM potassium phosphate (pH 7.6), at 25°C) [Streptococcus pneumoniae]; 0.0000002 mM for N-(cyclohexylcarbamoyl)-1-[(2R)-3-cyclopentyl-2-[[formyl(hydroxy)amino]methyl]propanoyl]-L-prolinamide (in 50 mM potassium phosphate (pH 7.6), at 25°C) [Streptococcus pneumoniae]; 0.00000022 mM for N-(tert-butylcarbamoyl)-1-[(2R)-3-cyclopentyl-2-[[formyl(hydroxy)amino]methyl]propanoyl]-L-prolinamide (in 50 mM potassium phosphate (pH 7.6), at 25°C) [Streptococcus pneumoniae]; 0.00000026 mM for 1-[(2R)-3-cyclopentyl-2-[[formyl(hydroxy)amino]methyl]propanoyl]-N-[(cyclopentyloxy)carbonyl]-L-prolinamide (in 50 mM potassium phosphate (pH 7.6), at 25°C) [Streptococcus pneumoniae]; 0.00000028 mM for N-benzoyl-1-[(2R)-3-cyclopentyl-2-[[formyl(hydroxy)amino]methyl]propanoyl]-L-prolinamide (in 50 mM potassium phosphate (pH 7.6), at 25°C) [Streptococcus pneumoniae]; 0.0000003 mM for N-[(cyclohexyloxy)carbonyl]-1-[(2R)-3-cyclopentyl-2-[[formyl(hydroxy)amino]methyl]propanoyl]-L-prolinamide (in 50 mM potassium phosphate (pH 7.6), at 25°C) [Streptococcus pneumoniae]; 0.0000003 mM for N-(cyclobutylcarbamoyl)-1-[(2R)-3-cyclopentyl-2-[[formyl(hydroxy)amino]methyl]propanoyl]-L-prolinamide (in 50 mM potassium phosphate (pH 7.6), at 25°C) [Streptococcus pneumoniae]; 0.00000031 mM for propan-2-amine (in 50 mM potassium phosphate (pH 7.6), at 25°C) [Streptococcus pneumoniae]; 0.00000035 mM for 1-[(2R)-3-cyclopentyl-2-[[formyl(hydroxy)amino]methyl]propanoyl]-N-[[2-(pyridin-4-yl)ethyl]carbamoyl]-L-prolinamide (in 50 mM potassium phosphate (pH 7.6), at 25°C) [Streptococcus pneumoniae]; 0.00000035 mM for 1-[(2R)-3-cyclopentyl-2-[[formyl(hydroxy)amino]methyl]propanoyl]-N-[[2-(pyridin-2-yl)ethyl]carbamoyl]-L-prolinamide (in 50 mM potassium phosphate (pH 7.6), at 25°C) [Streptococcus pneumoniae]; 0.00000037 mM for 1-[(2R)-3-cyclopentyl-2-[[formyl(hydroxy)amino]methyl]propanoyl]-N-[[2-(pyridin-3-yl)ethyl]carbamoyl]-L-prolinamide (in 50 mM potassium phosphate (pH 7.6), at 25°C) [Streptococcus pneumoniae]; 0.00000038 mM for N-[(2-aminoethyl)carbamoyl]-1-[(2R)-3-cyclopentyl-2-[[formyl(hydroxy)amino]methyl]propanoyl]-L-prolinamide (in 50 mM potassium phosphate (pH 7.6), at 25°C) [Streptococcus pneumoniae]; 0.00000041 mM for 1-[(2R)-3-cyclopentyl-2-[[formyl(hydroxy)amino]methyl]propanoyl]-N-[[2-(pyrazin-2-yl)ethyl]carbamoyl]-L-prolinamide (in 50 mM potassium phosphate (pH 7.6), at 25°C) [Streptococcus pneumoniae]; 0.00000043 mM for N-(cyclopentylcarbonyl)-1-[(2R)-3-cyclopentyl-2-[[formyl(hydroxy)amino]methyl]propanoyl]-L-prolinamide (in 50 mM potassium phosphate (pH 7.6), at 25°C) [Streptococcus pneumoniae]; 0.00000044 mM for 1-[(2R)-3-cyclopentyl-2-[[formyl(hydroxy)amino]methyl]propanoyl]-N-(ethylcarbamoyl)-L-prolinamide (in 50 mM potassium phosphate (pH 7.6), at 25°C) [Streptococcus pneumoniae]; 0.00000046 mM for 1-[(2R)-3-cyclopentyl-2-[[formyl(hydroxy)amino]methyl]propanoyl]-N-(methylcarbamoyl)-L-prolinamide (in 50 mM potassium phosphate (pH 7.6), at 25°C) [Streptococcus pneumoniae]; 0.00000048 mM for 1-[(2R)-3-cyclopentyl-2-[[formyl(hydroxy)amino]methyl]propanoyl]-N-[(propan-2-yloxy)carbonyl]-L-prolinamide (in 50 mM potassium phosphate (pH 7.6), at 25°C) [Streptococcus pneumoniae]
IC50: 0.0000005 mM for N-(cyclohexylcarbonyl)-1-[(2R)-3-cyclopentyl-2-[[formyl(hydroxy)amino]methyl]propanoyl]-L-prolinamide (in 50 mM potassium phosphate (pH 7.6), at 25°C) [Streptococcus pneumoniae]; 0.00000051 mM for N-[(cyclobutyloxy)carbonyl]-1-[(2R)-3-cyclopentyl-2-[[formyl(hydroxy)amino]methyl]propanoyl]-L-prolinamide (in 50 mM potassium phosphate (pH 7.6), at 25°C) [Streptococcus pneumoniae]; 0.00000052 mM for N-(tert-butoxycarbonyl)-1-[(2R)-3-cyclopentyl-2-[[formyl(hydroxy)amino]methyl]propanoyl]-L-prolinamide (in 50 mM potassium phosphate (pH 7.6), at 25°C) [Streptococcus pneumoniae]; 0.00000052 mM for N-(cyclopentylcarbamoyl)-1-[(2R)-3-cyclopentyl-2-[[formyl(hydroxy)amino]methyl]propanoyl]-L-prolinamide (in 50 mM potassium phosphate (pH 7.6), at 25°C) [Staphylococcus aureus]; 0.00000054 mM for 1-[(2R)-3-cyclopentyl-2-[[formyl(hydroxy)amino]methyl]propanoyl]-N-(ethoxycarbonyl)-L-prolinamide (in 50 mM potassium phosphate (pH 7.6), at 25°C) [Streptococcus pneumoniae]; 0.00000066 mM for 1-[(2R)-3-cyclopentyl-2-[[formyl(hydroxy)amino]methyl]propanoyl]-N-[(tetrahydro-2H-pyran-4-yloxy)carbonyl]-L-prolinamide (in 50 mM potassium phosphate (pH 7.6), at 25°C) [Streptococcus pneumoniae]; 0.0000007 mM for N-(cyclobutylcarbonyl)-1-[(2R)-3-cyclopentyl-2-[[formyl(hydroxy)amino]methyl]propanoyl]-L-prolinamide (in 50 mM potassium phosphate (pH 7.6), at 25°C) [Streptococcus pneumoniae]; 0.00000072 mM for N-[(3-amino-3-oxopropyl)carbamoyl]-1-[(2R)-3-cyclopentyl-2-[[formyl(hydroxy)amino]methyl]propanoyl]-L-prolinamide (in 50 mM potassium phosphate (pH 7.6), at 25°C) [Streptococcus pneumoniae]; 0.00000077 mM for 1-[(2R)-3-cyclopentyl-2-[[formyl(hydroxy)amino]methyl]propanoyl]-N-[(3-hydroxypropyl)carbamoyl]-L-prolinamide (in 50 mM potassium phosphate (pH 7.6), at 25°C) [Streptococcus pneumoniae]; 0.0000008 mM for 1-[(2R)-3-cyclopentyl-2-[[formyl(hydroxy)amino]methyl]propanoyl]-N-(3-methylbutanoyl)-L-prolinamide (in 50 mM potassium phosphate (pH 7.6), at 25°C) [Streptococcus pneumoniae]; 0.00000086 mM for 2-phenylethanamine (in 50 mM potassium phosphate (pH 7.6), at 25°C) [Staphylococcus aureus]; 0.0000009 mM for N-(cyclobutylcarbamoyl)-1-[(2R)-3-cyclopentyl-2-[[formyl(hydroxy)amino]methyl]propanoyl]-L-prolinamide (in 50 mM potassium phosphate (pH 7.6), at 25°C) [Staphylococcus aureus]; 0.00000091 mM for N-carbamoyl-1-[(2R)-3-cyclopentyl-2-[[formyl(hydroxy)amino]methyl]propanoyl]-L-prolinamide (in 50 mM potassium phosphate (pH 7.6), at 25°C) [Streptococcus pneumoniae]; 0.00000093 mM for N-(cyclohexylcarbamoyl)-1-[(2R)-3-cyclopentyl-2-[[formyl(hydroxy)amino]methyl]propanoyl]-L-prolinamide (in 50 mM potassium phosphate (pH 7.6), at 25°C) [Staphylococcus aureus]; 0.000001 mM for 1-[(2R)-3-cyclopentyl-2-[[formyl(hydroxy)amino]methyl]propanoyl]-N-(methoxyacetyl)-L-prolinamide (in 50 mM potassium phosphate (pH 7.6), at 25°C) [Streptococcus pneumoniae]; 0.000001 mM for 1-[(2R)-3-cyclopentyl-2-[[formyl(hydroxy)amino]methyl]propanoyl]-N-[(3-phenylpropyl)carbamoyl]-L-prolinamide (in 50 mM potassium phosphate (pH 7.6), at 25°C) [Staphylococcus aureus]; 0.0000011 mM for 1-[(2R)-3-cyclopentyl-2-[[formyl(hydroxy)amino]methyl]propanoyl]-N-[(2-hydroxyethyl)carbamoyl]-L-prolinamide (in 50 mM potassium phosphate (pH 7.6), at 25°C) [Streptococcus pneumoniae]; 0.0000012 mM for 1-[(2R)-3-cyclopentyl-2-[[formyl(hydroxy)amino]methyl]propanoyl]-N-(cyclopropylcarbonyl)-L-prolinamide (in 50 mM potassium phosphate (pH 7.6), at 25°C) [Streptococcus pneumoniae]; 0.0000012 mM for N-(tert-butylcarbamoyl)-1-[(2R)-3-cyclopentyl-2-[[formyl(hydroxy)amino]methyl]propanoyl]-L-prolinamide (in 50 mM potassium phosphate (pH 7.6), at 25°C) [Staphylococcus aureus]; 0.0000013 mM for 1-[(2R)-3-cyclopentyl-2-[[formyl(hydroxy)amino]methyl]propanoyl]-N-(2,2-dimethylpropanoyl)-L-prolinamide (in 50 mM potassium phosphate (pH 7.6), at 25°C) [Streptococcus pneumoniae]; 0.0000013 mM for 1-[(2R)-3-cyclopentyl-2-[[formyl(hydroxy)amino]methyl]propanoyl]-N-[[2-(1H-imidazol-4-yl)ethyl]carbamoyl]-L-prolinamide (in 50 mM potassium phosphate (pH 7.6), at 25°C) [Staphylococcus aureus]
IC50: 0.0000014 mM for 1-[(2R)-3-cyclopentyl-2-[[formyl(hydroxy)amino]methyl]propanoyl]-N-[(cyclopentyloxy)carbonyl]-L-prolinamide (in 50 mM potassium phosphate (pH 7.6), at 25°C) [Staphylococcus aureus]; 0.0000014 mM for piperidin-4-yl [1-[(2R)-3-cyclopentyl-2-[[formyl(hydroxy)amino]methyl]propanoyl]-L-prolyl]carbamate (in 50 mM potassium phosphate (pH 7.6), at 25°C) [Streptococcus pneumoniae]; 0.0000014 mM for 1-[(2R)-3-cyclopentyl-2-[[formyl(hydroxy)amino]methyl]propanoyl]-N-[[2-(pyridin-3-yl)ethyl]carbamoyl]-L-prolinamide (in 50 mM potassium phosphate (pH 7.6), at 25°C) [Staphylococcus aureus]; 0.0000014 mM for 1-[(2R)-3-cyclopentyl-2-[[formyl(hydroxy)amino]methyl]propanoyl]-N-[[2-(pyridin-2-yl)ethyl]carbamoyl]-L-prolinamide (in 50 mM potassium phosphate (pH 7.6), at 25°C) [Staphylococcus aureus]; 0.0000014 mM for 1-[(2R)-3-cyclopentyl-2-[[formyl(hydroxy)amino]methyl]propanoyl]-N-[[2-(pyrazin-2-yl)ethyl]carbamoyl]-L-prolinamide (in 50 mM potassium phosphate (pH 7.6), at 25°C) [Staphylococcus aureus]; 0.0000015 mM for 1-[(2R)-3-cyclopentyl-2-[[formyl(hydroxy)amino]methyl]propanoyl]-N-(2-methylpropanoyl)-L-prolinamide (in 50 mM potassium phosphate (pH 7.6), at 25°C) [Streptococcus pneumoniae]; 0.0000015 mM for N-[(cyclohexyloxy)carbonyl]-1-[(2R)-3-cyclopentyl-2-[[formyl(hydroxy)amino]methyl]propanoyl]-L-prolinamide (in 50 mM potassium phosphate (pH 7.6), at 25°C) [Staphylococcus aureus]; 0.0000016 mM for propan-2-amine (in 50 mM potassium phosphate (pH 7.6), at 25°C) [Staphylococcus aureus]; 0.0000017 mM for N-(benzylcarbamoyl)-1-[(2R)-3-cyclopentyl-2-[[formyl(hydroxy)amino]methyl]propanoyl]-L-prolinamide (in 50 mM potassium phosphate (pH 7.6), at 25°C) [Staphylococcus aureus]; 0.0000017 mM for 1-[(2R)-3-cyclopentyl-2-[[formyl(hydroxy)amino]methyl]propanoyl]-N-[[2-(pyridin-4-yl)ethyl]carbamoyl]-L-prolinamide (in 50 mM potassium phosphate (pH 7.6), at 25°C) [Staphylococcus aureus]; 0.0000018 mM for N-(cyclobutylcarbamoyl)-1-[(2R)-3-cyclopentyl-2-[[formyl(hydroxy)amino]methyl]propanoyl]-L-prolinamide (in 50 mM potassium phosphate (pH 7.6), at 25°C) [Haemophilus influenzae]; 0.0000019 mM for 1-[(2R)-3-cyclopentyl-2-[[formyl(hydroxy)amino]methyl]propanoyl]-N-(methoxycarbonyl)-L-prolinamide (in 50 mM potassium phosphate (pH 7.6), at 25°C) [Streptococcus pneumoniae]; 0.000002 mM for 1-[(2R)-3-cyclopentyl-2-[[formyl(hydroxy)amino]methyl]propanoyl]-N-[(propan-2-yloxy)carbonyl]-L-prolinamide (in 50 mM potassium phosphate (pH 7.6), at 25°C) [Staphylococcus aureus]; 0.000002 mM for 1-[(2R)-3-cyclopentyl-2-[[formyl(hydroxy)amino]methyl]propanoyl]-N-(ethylcarbamoyl)-L-prolinamide (in 50 mM potassium phosphate (pH 7.6), at 25°C) [Staphylococcus aureus]; 0.000002 mM for N-(cyclopentylcarbamoyl)-1-[(2R)-3-cyclopentyl-2-[[formyl(hydroxy)amino]methyl]propanoyl]-L-prolinamide (in 50 mM potassium phosphate (pH 7.6), at 25°C) [Haemophilus influenzae]; 0.0000021 mM for 1-[(2R)-3-cyclopentyl-2-[[formyl(hydroxy)amino]methyl]propanoyl]-N-(methylcarbamoyl)-L-prolinamide (in 50 mM potassium phosphate (pH 7.6), at 25°C) [Staphylococcus aureus]; 0.0000021 mM for 1-[(2R)-3-cyclopentyl-2-[[formyl(hydroxy)amino]methyl]propanoyl]-N-(prop-2-en-1-ylcarbamoyl)-L-prolinamide (in 50 mM potassium phosphate (pH 7.6), at 25°C) [Streptococcus pneumoniae]; 0.0000022 mM for 1-[(2R)-3-cyclopentyl-2-[[formyl(hydroxy)amino]methyl]propanoyl]-N-(ethoxycarbonyl)-L-prolinamide (in 50 mM potassium phosphate (pH 7.6), at 25°C) [Staphylococcus aureus]; 0.0000022 mM for N-carbamoyl-1-[(2R)-3-cyclopentyl-2-[[formyl(hydroxy)amino]methyl]propanoyl]-L-prolinamide (in 50 mM potassium phosphate (pH 7.6), at 25°C) [Staphylococcus aureus]; 0.0000023 mM for 1-[(2R)-3-cyclopentyl-2-[[formyl(hydroxy)amino]methyl]propanoyl]-N-(cyclopropylcarbonyl)-L-prolinamide (in 50 mM potassium phosphate (pH 7.6), at 25°C) [Staphylococcus aureus]; 0.0000023 mM for N-[(cyclohexyloxy)carbonyl]-1-[(2R)-3-cyclopentyl-2-[[formyl(hydroxy)amino]methyl]propanoyl]-L-prolinamide (in 50 mM potassium phosphate (pH 7.6), at 25°C) [Haemophilus influenzae]
IC50: 0.0000023 mM for N-[(2-aminoethyl)carbamoyl]-1-[(2R)-3-cyclopentyl-2-[[formyl(hydroxy)amino]methyl]propanoyl]-L-prolinamide (in 50 mM potassium phosphate (pH 7.6), at 25°C) [Staphylococcus aureus]; 0.0000024 mM for N-[(cyclobutyloxy)carbonyl]-1-[(2R)-3-cyclopentyl-2-[[formyl(hydroxy)amino]methyl]propanoyl]-L-prolinamide (in 50 mM potassium phosphate (pH 7.6), at 25°C) [Staphylococcus aureus]; 0.0000024 mM for N-(tert-butylcarbamoyl)-1-[(2R)-3-cyclopentyl-2-[[formyl(hydroxy)amino]methyl]propanoyl]-L-prolinamide (in 50 mM potassium phosphate (pH 7.6), at 25°C) [Haemophilus influenzae]; 0.0000025 mM for N-(cyclopentylcarbonyl)-1-[(2R)-3-cyclopentyl-2-[[formyl(hydroxy)amino]methyl]propanoyl]-L-prolinamide (in 50 mM potassium phosphate (pH 7.6), at 25°C) [Staphylococcus aureus]; 0.0000027 mM for piperidin-4-yl [1-[(2R)-3-cyclopentyl-2-[[formyl(hydroxy)amino]methyl]propanoyl]-L-prolyl]carbamate (in 50 mM potassium phosphate (pH 7.6), at 25°C) [Haemophilus influenzae]; 0.000003 mM for propan-2-amine (in 50 mM potassium phosphate (pH 7.6), at 25°C) [Haemophilus influenzae]; 0.0000031 mM for 1-[(2R)-3-cyclopentyl-2-[[formyl(hydroxy)amino]methyl]propanoyl]-N-[(cyclopentyloxy)carbonyl]-L-prolinamide (in 50 mM potassium phosphate (pH 7.6), at 25°C) [Haemophilus influenzae]; 0.0000031 mM for 1-[(2R)-3-cyclopentyl-2-[[formyl(hydroxy)amino]methyl]propanoyl]-N-[(tetrahydro-2H-pyran-4-yloxy)carbonyl]-L-prolinamide (in 50 mM potassium phosphate (pH 7.6), at 25°C) [Haemophilus influenzae]; 0.0000032 mM for N-(tert-butoxycarbonyl)-1-[(2R)-3-cyclopentyl-2-[[formyl(hydroxy)amino]methyl]propanoyl]-L-prolinamide (in 50 mM potassium phosphate (pH 7.6), at 25°C) [Haemophilus influenzae]; 0.0000032 mM for 1-[(2R)-3-cyclopentyl-2-[[formyl(hydroxy)amino]methyl]propanoyl]-N-[(3-hydroxypropyl)carbamoyl]-L-prolinamide (in 50 mM potassium phosphate (pH 7.6), at 25°C) [Staphylococcus aureus]; 0.0000033 mM for N-[(3-amino-3-oxopropyl)carbamoyl]-1-[(2R)-3-cyclopentyl-2-[[formyl(hydroxy)amino]methyl]propanoyl]-L-prolinamide (in 50 mM potassium phosphate (pH 7.6), at 25°C) [Staphylococcus aureus]; 0.0000034 mM for N-(tert-butoxycarbonyl)-1-[(2R)-3-cyclopentyl-2-[[formyl(hydroxy)amino]methyl]propanoyl]-L-prolinamide (in 50 mM potassium phosphate (pH 7.6), at 25°C) [Staphylococcus aureus]; 0.0000036 mM for 2-phenylethanamine (in 50 mM potassium phosphate (pH 7.6), at 25°C) [Haemophilus influenzae]; 0.0000037 mM for N-(cyclohexylcarbonyl)-1-[(2R)-3-cyclopentyl-2-[[formyl(hydroxy)amino]methyl]propanoyl]-L-prolinamide (in 50 mM potassium phosphate (pH 7.6), at 25°C) [Staphylococcus aureus]; 0.0000038 mM for N-benzoyl-1-[(2R)-3-cyclopentyl-2-[[formyl(hydroxy)amino]methyl]propanoyl]-L-prolinamide (in 50 mM potassium phosphate (pH 7.6), at 25°C) [Haemophilus influenzae]; 0.0000038 mM for 1-[(2R)-3-cyclopentyl-2-[[formyl(hydroxy)amino]methyl]propanoyl]-N-[(2-hydroxyethyl)carbamoyl]-L-prolinamide (in 50 mM potassium phosphate (pH 7.6), at 25°C) [Staphylococcus aureus]; 0.000004 mM for N-acetyl-1-[(2R)-3-cyclopentyl-2-[[formyl(hydroxy)amino]methyl]propanoyl]-L-prolinamide (in 50 mM potassium phosphate (pH 7.6), at 25°C) [Streptococcus pneumoniae]; 0.000004 mM for 1-[(2R)-3-cyclopentyl-2-[[formyl(hydroxy)amino]methyl]propanoyl]-N-(3-methylbutanoyl)-L-prolinamide (in 50 mM potassium phosphate (pH 7.6), at 25°C) [Staphylococcus aureus]; 0.000004 mM for N-(cyclohexylcarbamoyl)-1-[(2R)-3-cyclopentyl-2-[[formyl(hydroxy)amino]methyl]propanoyl]-L-prolinamide (in 50 mM potassium phosphate (pH 7.6), at 25°C) [Haemophilus influenzae]; 0.0000041 mM for 1-[(2R)-3-cyclopentyl-2-[[formyl(hydroxy)amino]methyl]propanoyl]-N-[(3-phenylpropyl)carbamoyl]-L-prolinamide (in 50 mM potassium phosphate (pH 7.6), at 25°C) [Haemophilus influenzae]; 0.0000043 mM for 1-[(2R)-3-cyclopentyl-2-[[formyl(hydroxy)amino]methyl]propanoyl]-N-[[2-(1H-imidazol-4-yl)ethyl]carbamoyl]-L-prolinamide (in 50 mM potassium phosphate (pH 7.6), at 25°C) [Haemophilus influenzae]; 0.0000044 mM for 1-[(2R)-3-cyclopentyl-2-[[formyl(hydroxy)amino]methyl]propanoyl]-N-[(tetrahydro-2H-pyran-4-yloxy)carbonyl]-L-prolinamide (in 50 mM potassium phosphate (pH 7.6), at 25°C) [Staphylococcus aureus]
IC50: 0.0000044 mM for 1-[(2R)-3-cyclopentyl-2-[[formyl(hydroxy)amino]methyl]propanoyl]-N-[[2-(pyridin-4-yl)ethyl]carbamoyl]-L-prolinamide (in 50 mM potassium phosphate (pH 7.6), at 25°C) [Haemophilus influenzae]; 0.0000045 mM for 1-[(2R)-3-cyclopentyl-2-[[formyl(hydroxy)amino]methyl]propanoyl]-N-(methoxycarbonyl)-L-prolinamide (in 50 mM potassium phosphate (pH 7.6), at 25°C) [Staphylococcus aureus]; 0.0000047 mM for 1-[(2R)-3-cyclopentyl-2-[[formyl(hydroxy)amino]methyl]propanoyl]-N-[(propan-2-yloxy)carbonyl]-L-prolinamide (in 50 mM potassium phosphate (pH 7.6), at 25°C) [Haemophilus influenzae]; 0.0000047 mM for 1-[(2R)-3-cyclopentyl-2-[[formyl(hydroxy)amino]methyl]propanoyl]-N-[[2-(pyridin-3-yl)ethyl]carbamoyl]-L-prolinamide (in 50 mM potassium phosphate (pH 7.6), at 25°C) [Haemophilus influenzae]; 0.0000048 mM for N-carbamoyl-1-[(2R)-3-cyclopentyl-2-[[formyl(hydroxy)amino]methyl]propanoyl]-L-prolinamide (in 50 mM potassium phosphate (pH 7.6), at 25°C) [Haemophilus influenzae]; 0.0000049 mM for 1-[(2R)-3-cyclopentyl-2-[[formyl(hydroxy)amino]methyl]propanoyl]-N-(ethylcarbamoyl)-L-prolinamide (in 50 mM potassium phosphate (pH 7.6), at 25°C) [Haemophilus influenzae]; 0.000005 mM for 1-[(2R)-3-cyclopentyl-2-[[formyl(hydroxy)amino]methyl]propanoyl]-N-(2-methylpropanoyl)-L-prolinamide (in 50 mM potassium phosphate (pH 7.6), at 25°C) [Staphylococcus aureus]; 0.000005 mM for N-(cyclobutylcarbonyl)-1-[(2R)-3-cyclopentyl-2-[[formyl(hydroxy)amino]methyl]propanoyl]-L-prolinamide (in 50 mM potassium phosphate (pH 7.6), at 25°C) [Staphylococcus aureus]; 0.0000052 mM for N-(cyclohexylcarbonyl)-1-[(2R)-3-cyclopentyl-2-[[formyl(hydroxy)amino]methyl]propanoyl]-L-prolinamide (in 50 mM potassium phosphate (pH 7.6), at 25°C) [Haemophilus influenzae]; 0.0000052 mM for N-benzoyl-1-[(2R)-3-cyclopentyl-2-[[formyl(hydroxy)amino]methyl]propanoyl]-L-prolinamide (in 50 mM potassium phosphate (pH 7.6), at 25°C) [Staphylococcus aureus]; 0.0000055 mM for 1-[(2R)-3-cyclopentyl-2-[[formyl(hydroxy)amino]methyl]propanoyl]-N-(cyclopropylcarbonyl)-L-prolinamide (in 50 mM potassium phosphate (pH 7.6), at 25°C) [Haemophilus influenzae]; 0.0000058 mM for N-[(cyclobutyloxy)carbonyl]-1-[(2R)-3-cyclopentyl-2-[[formyl(hydroxy)amino]methyl]propanoyl]-L-prolinamide (in 50 mM potassium phosphate (pH 7.6), at 25°C) [Haemophilus influenzae]; 0.0000059 mM for piperidin-4-yl [1-[(2R)-3-cyclopentyl-2-[[formyl(hydroxy)amino]methyl]propanoyl]-L-prolyl]carbamate (in 50 mM potassium phosphate (pH 7.6), at 25°C) [Staphylococcus aureus]; 0.0000059 mM for 1-[(2R)-3-cyclopentyl-2-[[formyl(hydroxy)amino]methyl]propanoyl]-N-[[2-(pyridin-2-yl)ethyl]carbamoyl]-L-prolinamide (in 50 mM potassium phosphate (pH 7.6), at 25°C) [Haemophilus influenzae]; 0.0000061 mM for N-(cyclopentylcarbonyl)-1-[(2R)-3-cyclopentyl-2-[[formyl(hydroxy)amino]methyl]propanoyl]-L-prolinamide (in 50 mM potassium phosphate (pH 7.6), at 25°C) [Haemophilus influenzae]; 0.0000061 mM for 1-[(2R)-3-cyclopentyl-2-[[formyl(hydroxy)amino]methyl]propanoyl]-N-(methylcarbamoyl)-L-prolinamide (in 50 mM potassium phosphate (pH 7.6), at 25°C) [Haemophilus influenzae]; 0.0000061 mM for 1-[(2R)-3-cyclopentyl-2-[[formyl(hydroxy)amino]methyl]propanoyl]-N-[[2-(pyrazin-2-yl)ethyl]carbamoyl]-L-prolinamide (in 50 mM potassium phosphate (pH 7.6), at 25°C) [Haemophilus influenzae]; 0.0000063 mM for N-[(3-amino-3-oxopropyl)carbamoyl]-1-[(2R)-3-cyclopentyl-2-[[formyl(hydroxy)amino]methyl]propanoyl]-L-prolinamide (in 50 mM potassium phosphate (pH 7.6), at 25°C) [Haemophilus influenzae]; 0.0000065 mM for N-(benzylcarbamoyl)-1-[(2R)-3-cyclopentyl-2-[[formyl(hydroxy)amino]methyl]propanoyl]-L-prolinamide (in 50 mM potassium phosphate (pH 7.6), at 25°C) [Haemophilus influenzae]; 0.0000069 mM for 1-[(2R)-3-cyclopentyl-2-[[formyl(hydroxy)amino]methyl]propanoyl]-N-[(3-hydroxypropyl)carbamoyl]-L-prolinamide (in 50 mM potassium phosphate (pH 7.6), at 25°C) [Haemophilus influenzae]; 0.000007 mM for 1-[(2R)-3-cyclopentyl-2-[[formyl(hydroxy)amino]methyl]propanoyl]-N-(3-methylbutanoyl)-L-prolinamide (in 50 mM potassium phosphate (pH 7.6), at 25°C) [Haemophilus influenzae]
IC50: 0.000007 mM for N-[(2-aminoethyl)carbamoyl]-1-[(2R)-3-cyclopentyl-2-[[formyl(hydroxy)amino]methyl]propanoyl]-L-prolinamide (in 50 mM potassium phosphate (pH 7.6), at 25°C) [Haemophilus influenzae]; 0.0000077 mM for 1-[(2R)-3-cyclopentyl-2-[[formyl(hydroxy)amino]methyl]propanoyl]-N-(ethoxycarbonyl)-L-prolinamide (in 50 mM potassium phosphate (pH 7.6), at 25°C) [Haemophilus influenzae]; 0.000008 mM for 1-[(2R)-3-cyclopentyl-2-[[formyl(hydroxy)amino]methyl]propanoyl]-N-(methoxyacetyl)-L-prolinamide (in 50 mM potassium phosphate (pH 7.6), at 25°C) [Staphylococcus aureus]; 0.0000088 mM for 1-[(2R)-3-cyclopentyl-2-[[formyl(hydroxy)amino]methyl]propanoyl]-N-[(2-hydroxyethyl)carbamoyl]-L-prolinamide (in 50 mM potassium phosphate (pH 7.6), at 25°C) [Haemophilus influenzae]; 0.000009 mM for N-(cyclobutylcarbonyl)-1-[(2R)-3-cyclopentyl-2-[[formyl(hydroxy)amino]methyl]propanoyl]-L-prolinamide (in 50 mM potassium phosphate (pH 7.6), at 25°C) [Haemophilus influenzae]; 0.00001 mM for 1-[(2R)-3-cyclopentyl-2-[[formyl(hydroxy)amino]methyl]propanoyl]-N-(2-methylpropanoyl)-L-prolinamide (in 50 mM potassium phosphate (pH 7.6), at 25°C) [Haemophilus influenzae]; 0.00001 mM for 1-[(2R)-3-cyclopentyl-2-[[formyl(hydroxy)amino]methyl]propanoyl]-N-(2,2-dimethylpropanoyl)-L-prolinamide (in 50 mM potassium phosphate (pH 7.6), at 25°C) [Staphylococcus aureus]; 0.00001 mM for 1-[(2R)-3-cyclopentyl-2-[[formyl(hydroxy)amino]methyl]propanoyl]-N-(prop-2-en-1-ylcarbamoyl)-L-prolinamide (in 50 mM potassium phosphate (pH 7.6), at 25°C) [Staphylococcus aureus]; 0.000012 mM for N-acetyl-1-[(2R)-3-cyclopentyl-2-[[formyl(hydroxy)amino]methyl]propanoyl]-L-prolinamide (in 50 mM potassium phosphate (pH 7.6), at 25°C) [Staphylococcus aureus]; 0.000013 mM for 1-[(2R)-3-cyclopentyl-2-[[formyl(hydroxy)amino]methyl]propanoyl]-N-(methoxyacetyl)-L-prolinamide (in 50 mM potassium phosphate (pH 7.6), at 25°C) [Haemophilus influenzae]; 0.000013 mM for 1-[(2R)-3-cyclopentyl-2-[[formyl(hydroxy)amino]methyl]propanoyl]-N-(methoxycarbonyl)-L-prolinamide (in 50 mM potassium phosphate (pH 7.6), at 25°C) [Haemophilus influenzae]; 0.000016 mM for N-acetyl-1-[(2R)-3-cyclopentyl-2-[[formyl(hydroxy)amino]methyl]propanoyl]-L-prolinamide (in 50 mM potassium phosphate (pH 7.6), at 25°C) [Haemophilus influenzae]; 0.000018 mM for 1-[(2R)-3-cyclopentyl-2-[[formyl(hydroxy)amino]methyl]propanoyl]-N-(2,2-dimethylpropanoyl)-L-prolinamide (in 50 mM potassium phosphate (pH 7.6), at 25°C) [Haemophilus influenzae]; 0.00002 mM for 1-[(2R)-3-cyclopentyl-2-[[formyl(hydroxy)amino]methyl]propanoyl]-N-(prop-2-en-1-ylcarbamoyl)-L-prolinamide (in 50 mM potassium phosphate (pH 7.6), at 25°C) [Haemophilus influenzae]
Names used: Staphylococcus aureus []; Haemophilus influenzae []; Streptococcus pneumoniae []

Narayanan, S.S.; Sokkar, P.; Ramachandran, M.; Nampoothiri, K.M. Glycine in the conserved motif III modulates the thermostability and oxidative stress resistance of peptide deformylase in Mycobacterium tuberculosis (2011), FEMS Microbiol. Lett., 320, 40-47.
Organisms: Mycobacterium tuberculosis, Mycobacterium tuberculosis H37Rv
Substrates and products: N-formyl-L-methionine + H2O -> formate + L-methionine (worst substrate) [Mycobacterium tuberculosis, Mycobacterium tuberculosis H37Rv]; N-formyl-Met-Ala-Ser + H2O -> formate + Met-Ala-Ser (best substrate) [Mycobacterium tuberculosis, Mycobacterium tuberculosis H37Rv]; N-formyl-Met-Leu-Phe + H2O -> formate + Met-Leu-Phe [Mycobacterium tuberculosis, Mycobacterium tuberculosis H37Rv]
Metals and ions: Iron (iron-containing enzyme) [Mycobacterium tuberculosis]
Inhibitors (-): actinonin (complete inhibition at 0.005 mM) [Mycobacterium tuberculosis]
IC50: 0.00012 mM for actinonin (wild type enzyme, in 20 mM phosphate buffer, pH 7.4, temperature not specified in the publication) [Mycobacterium tuberculosis]; 0.0008 mM for actinonin (mutant enzyme G151D, in 20 mM phosphate buffer, pH 7.4, temperature not specified in the publication) [Mycobacterium tuberculosis]
KM: 2.5 mM for N-formyl-Met-Ala-Ser (mutant enzyme G151D, in 20 mM phosphate buffer, pH 7.4, temperature not specified in the publication) [Mycobacterium tuberculosis]; 4.3 mM for N-formyl-Met-Ala-Ser (wild type enzyme, in 20 mM phosphate buffer, pH 7.4, temperature not specified in the publication) [Mycobacterium tuberculosis]; 4.4 mM for N-formyl-Met-Ala-Ser (mutant enzyme G151A, in 20 mM phosphate buffer, pH 7.4, temperature not specified in the publication) [Mycobacterium tuberculosis]; 7.8 mM for N-formyl-Met-Ala-Ser (mutant enzyme G49C, in 20 mM phosphate buffer, pH 7.4, temperature not specified in the publication) [Mycobacterium tuberculosis]
kcat: 2 s-1 for N-formyl-Met-Ala-Ser (mutant enzyme G49C, in 20 mM phosphate buffer, pH 7.4, temperature not specified in the publication) [Mycobacterium tuberculosis]; 3.5 s-1 for N-formyl-Met-Ala-Ser (mutant enzyme G151A, in 20 mM phosphate buffer, pH 7.4, temperature not specified in the publication) [Mycobacterium tuberculosis]; 3.6 s-1 for N-formyl-Met-Ala-Ser (wild type enzyme, in 20 mM phosphate buffer, pH 7.4, temperature not specified in the publication) [Mycobacterium tuberculosis]; 4.5 s-1 for N-formyl-Met-Ala-Ser (mutant enzyme G151D, in 20 mM phosphate buffer, pH 7.4, temperature not specified in the publication) [Mycobacterium tuberculosis]
kcat/KM: 0.26 mM-1 s-1 for N-formyl-Met-Ala-Ser (mutant enzyme G49C, in 20 mM phosphate buffer, pH 7.4, temperature not specified in the publication) [Mycobacterium tuberculosis]; 0.795 mM-1 s-1 for N-formyl-Met-Ala-Ser (mutant enzyme G151A, in 20 mM phosphate buffer, pH 7.4, temperature not specified in the publication) [Mycobacterium tuberculosis]; 0.842 mM-1 s-1 for N-formyl-Met-Ala-Ser (wild type enzyme, in 20 mM phosphate buffer, pH 7.4, temperature not specified in the publication) [Mycobacterium tuberculosis]; 1.786 mM-1 s-1 for N-formyl-Met-Ala-Ser (mutant enzyme G151D, in 20 mM phosphate buffer, pH 7.4, temperature not specified in the publication) [Mycobacterium tuberculosis]
Variants: G151A (the mutant shows wild type activity) [Mycobacterium tuberculosis]; G151D (the mutant shows 1.5 times the activity of the wild type enzyme against N-formyl-Met-Ala-Ser and deformylates N-formyl-Met-Leu-Phe with higher efficiency than the wild type enzyme. The mutation increases deformylase thermostability (2fold higher activity at 50°C compared with wild type activity at 30°C) and completely loses its activity upon incubating with 200 mM H2O2) [Mycobacterium tuberculosis]; G49C (the mutant retains nearly 36.1% activity compared to the wild type enzyme) [Mycobacterium tuberculosis]; G49P (the mutant is almost completely inactive) [Mycobacterium tuberculosis]; L107E (the mutant retains less than 10% activity compared to the wild type enzyme) [Mycobacterium tuberculosis]
Subunits: x * 29000, SDS-PAGE [Mycobacterium tuberculosis]; x * 22500, calculated from amino acid sequence [Mycobacterium tuberculosis]
Molecular weight: 22500 Da (x * 22500, calculated from amino acid sequence) [Mycobacterium tuberculosis]; 29000 Da (x * 29000, SDS-PAGE) [Mycobacterium tuberculosis]
pH optimum: 7.4 [Mycobacterium tuberculosis]
Temperature optimum: 20-30 °C [Mycobacterium tuberculosis]
Thermal stability: 30-50 °C (the wild type enzyme is stable at 30°C with a half-life close to 4.5 h. At 40°C the half-life is reduced to 90 min and at 50°C to 40 min) [Mycobacterium tuberculosis]
Oxidation stability: the presence of 500 mM H2O2 for 30 min does not affect the deformylase wild type activity [Mycobacterium tuberculosis]
Cloning: expressed in Escherichia coli BL21(DE3) cells [Mycobacterium tuberculosis]
Purification: Ni-NTA column chromatography, gel filtration [Mycobacterium tuberculosis]
Renaturation: refolding by dialysing against 20 mM phosphate buffer, pH 7.4 [Mycobacterium tuberculosis]
Names used: Mycobacterium tuberculosis []